# vacuolar transporter chaperone complex subunit 4
KEGG ortholog K27692
Symbol: VTC4
EC: 2.7.4.1

Functional classification:
- KEGG Orthology (KO) > Brite Hierarchies > Protein families: signaling and cellular processes > Transporters
- Enzymes > 2. Transferases > 2.7  Transferring phosphorus-containing groups > 2.7.4  Phosphotransferases with a phosphate group as acceptor > 2.7.4.1  ATP-polyphosphate phosphotransferase
- Transporters > Other transporters > Primary active transporters

Genes in model organisms:
- Saccharomyces cerevisiae (budding yeast): VTC4
- Schizosaccharomyces pombe (fission yeast): vtc4

Cross-references:
- COG: COG5264 COG5036 COG5408
- GO: 0008976 0000822
- TC: 4.E.1.1

References:
- Hothorn M et al. Catalytic core of a membrane-associated eukaryotic polyphosphate polymerase. Science 324:513-6 (2009) PMID:19390046
- Muller O et al. The Vtc proteins in vacuole fusion: coupling NSF activity to V(0) trans-complex formation. EMBO J 21:259-69 (2002) PMID:11823419
